Ortholog: neuralized-like protein 2
KEGG ortholog K16782
Symbol: NEURL2

[Genes in model organisms]
* Homo sapiens (human): NEURL2
* Drosophila melanogaster (fruit fly): CG3894
